Regulon: MalR1 regulon
Organism: Clostridium beijerincki NCIMB 8052
Source: RegPrecise 3
Regulator type: Transcription factor
Regulation mode: repressor
Size: 3 genes in 1 operons
Method: comparative genomics reconstruction; positions are relative to the first gene's start codon
Biological process: Maltose utilization; Maltodextrin utilization
Effector: Maltose
Regulator family: LacI
Regulator locus tag: Cbei_0863
Regulog: MalR1 - Clostridia-1

Regulated operons:
Operon malR1-malQ-glgP
  Site: TTAAGGTAACGATACCGAAC at -53 (score 6.1)
  malR1 (Cbei_0863): Maltose/maltodextrin utilization transcriptional regulator MalR1, LacI family
  malQ (Cbei_0864): 4-alpha-glucanotransferase (amylomaltase) (EC 2.4.1.25)
  glgP (Cbei_0865): Maltodextrin phosphorylase (EC 2.4.1.1)
